MNXR199029: reaction in the MetaNetX namespace

Reaction: acetyl-CoA + cucurbitacin D = CoA + cucurbitacin B
Mass and charge balanced.
Compounds:
- acetyl-CoA (MNXM1104266; chebi:57288), C23H34N7O17P3S, charge -4, SMILES CC(=O)SCCNC(=O)CCNC(=O)[C@H](O)C(C)(C)COP(=O)([O-])OP(=O)([O-])OC[C@H]1O[C@@H](N2C=NC3=C2N=CN=C3N)[C@H](O)[C@@H]1OP(=O)([O-])[O-]
- cucurbitacin D (MNXM1369683; chebi:3943), C30H44O7, charge 0, SMILES CC(C)(O)/C=C/C(=O)[C@](C)(O)[C@H]1[C@H](O)C[C@@]2(C)[C@@H]3CC=C4[C@@H](C[C@H](O)C(=O)C4(C)C)[C@]3(C)C(=O)C[C@]12C
- CoA (MNXM727276; chebi:57287), C21H32N7O16P3S, charge -4, SMILES CC(C)(COP(=O)([O-])OP(=O)([O-])OC[C@H]1O[C@@H](N2C=NC3=C2N=CN=C3N)[C@H](O)[C@@H]1OP(=O)([O-])[O-])[C@@H](O)C(=O)NCCC(=O)NCCS
- cucurbitacin B (MNXM735349; chebi:3941), C32H46O8, charge 0, SMILES CC(=O)OC(C)(C)/C=C/C(=O)[C@](C)(O)[C@H]1[C@H](O)C[C@@]2(C)[C@@H]3CC=C4[C@@H](C[C@H](O)C(=O)C4(C)C)[C@]3(C)C(=O)C[C@]12C
EC numbers: 2.3.1; 2.3.1.-

The same reaction in each source database:
- KEGG R12840: Cucurbitacin D + Acetyl-CoA <=> Cucurbitacin B + CoA
- MetaCyc RXN-23680: acetyl-CoA + cucurbitacin D => cucurbitacin B + coenzyme A
